iAM_Pv461: Anaplerotic Reactions
Organism: Plasmodium vivax Sal-1
4 reactions and 6 genes.
The model file names no subsystems; reactions are grouped by the subsystem or pathway that their identifiers have in BiGG, VMH, KEGG or MetaCyc, so a group may be only a fragment of its pathway.

1. Inorganic diphosphatase, EC 3.6.1.1
   H2O + Diphosphate → H+ + 2 Phosphate  (cytosol)
   Genes: PVX_095420 or PVX_100710 or PVX_117625

2. Inorganic triphosphatase, EC 3.6.1.25
   H2O + Inorganic triphosphate → H+ + Phosphate + Diphosphate  (cytosol)
   Genes: PVX_086330

3. Phosphoenolpyruvate carboxylase, EC 4.1.1.31
   CO2 + H2O + Phosphoenolpyruvate → H+ + Oxaloacetate + Phosphate  (cytosol)
   Genes: PVX_085200

4. Phosphoenolpyruvate carboxykinase, EC 4.1.1.49
   ATP + Oxaloacetate → ADP + CO2 + Phosphoenolpyruvate  (cytosol)
   Genes: PVX_083035

Genes: PVX_095420, PVX_100710, PVX_117625, PVX_086330, PVX_085200, PVX_083035